microRNA: hsa-miR-99a-3p
Species: Homo sapiens
Database: miRTarBase
Content: experimentally tested microRNA to target interactions; genes are those of the organism named

Repressed targets with strong evidence (3):
- STAMBP (STAM binding protein): Luciferase reporter assay, Western blotting, Immunohistochemistry (IHC), qRT-PCR; PMID 31795200
- FGFR3 (fibroblast growth factor receptor 3): Luciferase reporter assay, RNA-seq, qRT-PCR; PMID 32038996
- BRCA1 (BRCA1 DNA repair associated): Luciferase reporter assay (site CAGGACCCCAAG-AAUGAGCUUA); PMID 38803352

Weak evidence from CLASH, PMID 23622248 (3):
- ARF5 (ARF GTPase 5)
- CLTC (clathrin heavy chain)
- POLR2E (RNA polymerase II, I and III subunit E)

Weak evidence from HITS-CLIP, PMID 19536157 (8):
- KLRD1 (killer cell lectin like receptor D1)
- CSTF2T (cleavage stimulation factor subunit 2 tau variant)
- WIZ (WIZ zinc finger)
- CENPN (centromere protein N)
- ABI2 (abl interactor 2)
- MMP16 (matrix metallopeptidase 16)
- MRE11 (MRE11 double strand break repair nuclease)
- SRGAP1 (SLIT-ROBO Rho GTPase activating protein 1)

Weak evidence from HITS-CLIP, PMID 23313552 (1):
SMC1A

Weak evidence from HITS-CLIP, PMID 23824327 (5):
GSTM5, KIAA0319, DUSP18, ZNF621, GRAMD1B

Weak evidence from PAR-CLIP, PMID 20371350 (2):
CCDC14, EXOC8

Weak evidence from PAR-CLIP, PMID 21572407 (2):
WIPF2, PPP6R1

Weak evidence from PAR-CLIP, PMID 22100165 (1):
WIPF1

Weak evidence from PAR-CLIP, PMID 22291592 (2):
GOLGA6L4 GOLGA6L10

Weak evidence from PAR-CLIP, PMID 23446348 (4):
CEP19, EIF2B1, PUM1, SRPK1

Weak evidence from PAR-CLIP, PMID 23708386 (1):
- AGTPBP1 (ATP/GTP binding carboxypeptidase 1)

Weak evidence from PAR-CLIP, PMID 24398324 (2):
- SCARB2 (scavenger receptor class B member 2)
- SLC46A3 (solute carrier family 46 member 3)

Weak evidence from PAR-CLIP, PMID 26701625 (2):
- DPM2 (dolichyl-phosphate mannosyltransferase subunit 2, regulatory)
- MAP4 (microtubule associated protein 4)
